PANK3 (Homo sapiens): relations recorded in Comparative Toxicogenomics Database

PANK3 is affected by 5-azacytidine [PMID 19194470]; Cuprizon [PMID 34122009]; Nicotine [PMID 16949557]; acrolein [PMID 32699268]; all-trans-retinoic acid [PMID 15498508]; alpha-pinene [PMID 32699268]; benzo[a]pyrene [PMID 27901495]; bisphenol A [PMID 25047013, 25181051]; clozapine [PMID 34122009]; cobalt dichloride [PMID 19376846]; copper(II) sulfate [PMID 19549813]; cyclosporin A [PMID 20106945]; dicrotophos [PMID 28302478]; ethyl methanesulfonate [PMID 23649840]; fluoxetine [PMID 37386098]; formaldehyde [PMID 23649840]; isoflavones [PMID 17374662]; isotretinoin [PMID 20436886]; leflunomide [PMID 28988120]; methyl methanesulfonate [PMID 23649840]; methylarsonous acid [PMID 23487506]; nickel dichloride [PMID 17312168]; ozone [PMID 32699268]; perfluorononanoic acid [PMID 32588087]; rotenone [PMID 33512557].
PANK3 is affected by sarin [PMID 19522546]; sunitinib [PMID 31533062]; tamibarotene [PMID 15498508]; testosterone [PMID 33359661]; urethane [PMID 28818685]; valproic acid [PMID 23179753, 25979313, 29154799]; volatile organic compound [PMID 32699268].